A pathway in Homo sapiens.

Interactions (the order is not curated; it follows the arrows of the diagram):
1. GM1 is converted to GM2 (catalysed by (GM1-beta-galactosidase (GLB):, Sap-B, GLB1), HEXA:GM2A complex; linked disease: GM1-gangliosidosis; Rhea 48282; PMID 9582303)
2. GM2 is converted to GM3 (catalysed by GM2-activator (GM2A):HEXA complex; linked disease: Tay-Sachs; Sandhoff; GM2-gangliosidosis AB-variant; Rhea 47969)
3. GM3 is converted to lactosylceramide (catalysed by (Sialidase 2 (NEU2), Sialidase 1 (NEU1), Sialidase, Sialidase 3 (NEU3), Sialidase 4 (NEU4), Sap-B (PSAP)); linked disease: Sialidosis)
4. lactosylceramide is converted to Glucosylceramide (catalysed by (GalCer-beta-galactosidase, Sap-B (PSAP), Sap-C (PSAP), GM1-beta-galactosidase (GLB):, GLB1))
5. Glucosylceramide is converted to Ceramide (catalysed by (Glucosylceramide-beta-glucosidase (GBA1), Sap-C (PSAP)); linked disease: Gaucher)
6. Ceramide is converted to Sphingosine (catalysed by (Acid ceramidase, Sap-C (PSAP)); linked disease: Farber)
7. GA1 is converted to GA2 (catalysed by (GM1-beta-galactosidease (GLB):, GLB1); linked disease: GM1-gangliosidosis)
8. GA2 is converted to lactosylceramide (catalysed by (HEXB, Beta-hexosaminidase A, B:, HEXA, GM2-activator (GM2A)); linked disease: Sandhoff)
9. (Globoside, Globoside example 1, Globoside example 2) is converted to globotriaosylceramide (catalysed by (HEXB, Beta-hexosaminidase A, B:, HEXA); linked disease: Sandhoff)
10. globotriaosylceramide is converted to lactosylceramide (catalysed by (Alpha-galactosidase A (GLA), Sap-B); linked disease: Fabry)
11. PSAP leads to Krabbe disease-like disorder due to saposin A deficiency (dashed line)
12. PSAP leads to Metachromic leukodystrophy-like disorder due to saposin B deficiency (dashed line)
13. PSAP leads to Gaucher disease-like disorder due to saposin C deficiency (dashed line)
14. PSAP leads to Combined saposin deficiency (dashed line)
15. SCARB2 leads to Action myoclonal renal failure syndrome (dashed line)
16. (Digalactosylceramide, Digalactosylceramide beta, Digalactosylceramide alpha) is converted to galactosyl-ceramide (catalysed by (Alpha-galactosidase A (GLA), Sap-B (PSAP)); linked disease: Fabry)
17. galactosyl-ceramide is converted to Ceramide (catalysed by (Glucosylceramide-beta-glucosidase (GALC), Sap-A); linked disease: Krabbe)
18. NPC1 leads to Niemann-Pick C1 (dashed line)
19. NPC2 leads to Niemann-Pick C2 (dashed line)
20. LIPA leads to Lysosomal acid lipase deficiency (dashed line)
21. Sphingomyelin is converted to Ceramide + Niemann-Pick A; Niemann-Pick B (catalysed by Sphingomyelinase)
22. Sulfatide is converted to galactosyl-ceramide (catalysed by (Acrylsulfatase A (ARSA), Sap-B (PSAP)); linked disease: Metachromatic leukodystrophy)

Genes and proteins (17): SCARB2, PSAP, HEXB, HEXA, NEU2, GLB1, ARSA, NEU1, GBA1, GM2A, GLA, NEU3, NEU4, GALC, NPC1, NPC2, LIPA

Metabolites: Digalactosylceramide (ChEBI 134506), Digalactosylceramide beta (CHEBI:134507), Globoside (CHEBI:61360), Globoside example 1 (CHEBI:88167), globotriaosylceramide (PubChem-compound 66616222), Globoside example 2 (CHEBI:18259), Digalactosylceramide alpha (CHEBI:134506), GA2 (CHEBI:27731), GM3 (CHEBI:79210), Ceramide (CHEBI:17761), Sphingosine (Wikidata Q46298), galactosyl-ceramide (Wikidata Q2756638), Sphingomyelin (Wikidata Q423143), Glucosylceramide (Wikidata Q35662896), Sulfatide (Wikidata Q408584), lactosylceramide (Wikidata Q3215908), GM2 (CHEBI:79218), GM1 (CHEBI:18216), GA1 (CHEBI:27938)

This is the pathway: Degradation pathway of sphingolipids, including diseases
Homo sapiens pathway, WikiPathways WP4153
Classified as: gangliosidosis; sphingolipid biosynthetic pathway; Krabbe disease; disease pathway; Niemann-Pick disease; Fabry disease; GM2 gangliosidosis; Sandhoff disease; GM1 gangliosidosis; disease; GM2 gangliosidosis, AB variant; sphingolipid metabolic pathway; Farber lipogranulomatosis; metachromatic leukodystrophy; lacto-series glycosphingolipid metabolic pathway; Tay-Sachs disease; Niemann-Pick disease type A; Niemann-Pick disease type B; sphingolipid degradation pathway; altered sphingolipid metabolic pathway; Gaucher's disease; glycosphingolipid metabolic pathway

The degradation of SphingoLipids (SLs) occurs through a series of specific hydrolases in the lysosome, after the compounds have been transported via the endosomal pathway. Disorders resulting from an enzyme defect are highlighted in pink. Hydrolase defects result in accumulation and lysosomal storage of substrates, leading to cell pathology. 
This pathway was inspired by Edition 5, Chapter 60 of the book of Blau (ISBN 9783030677268); Ed.4 Ch.25.


Proteins on this pathway have targeted assays available via the CPTAC Assay Portal.

Diagram labels: Disorders mentioned in chapter, not drawn in metabolic pathway:; Legend; Disease; Metabolite; Protein; Complex; Conversion; Catalysis; Connection to disease
Notes on components:
- SCARB2: AKA scavenger receptor class B, member 2/ lysosomal intergral membrane protein 2
- Digalactosylceramide: AKA Gal-α(1-4)-Gal-Cer
- HEXA: Hexosaminidase A; HEXA and the cofactor GM2 activator protein catalyze the degradation of the GM2 gangliosides
- Globoside: AKA GalNAc -ß(1-3)Gal-Glc-Cer
- GLB1: GM1-beta-galactosidase 1
- Acrylsulfatase A (ARSA): Arylsulfatase A (or cerebroside-sulfatase)
- Globoside example 1: N-acetyl-beta-D-galactosaminyl-(1->3)-alpha-D-galactosyl-(1->4)-beta-D-galactosyl-(1->4)-beta-D-glucosyl-(1->1')-ceramide
- Sphingomyelinase: Sphingomyelin phosphodiesterase (also known as neutral sphingomyelinase, sphingomyelinase, or SMase)
- globotriaosylceramide: also known as CD77, Gb3, and ceramide trihexoside
- globotriaosylceramide: AKA Gal-α(1-4)-Gal-Glc-Cer
- Glucosylceramide-beta-glucosidase (GBA1): Based on disorder (Goucher), this enzyme is assumed to be GBA)
- GM2A: GM2-Activator
- Globoside example 2: N-acetyl-beta-D-galactosaminyl-(1->3)-alpha-D-galactosyl-(1->4)-beta-D-galactosyl-(1->4)-beta-D-glucosyl-(1->1')-N-acylsphing-4-enine
- Acid ceramidase: Acid ceramidase (N-acylsphingosine deacylase, ASAH1)
- Digalactosylceramide alpha: alpha-D-galactosyl-(1->4)-beta-D-galactosyl-N-(pentacosanoyl)sphingosine
- GA2: ganglioside GA2
- GA2: AKA GalNAc-ß-(1-4)-Gal-Glc-Cer
- GM3: ganglioside GM3
- GM3: AKA Α(2,3)NeuAc-Gal-ß(1-4)-Glc-Cer
- galactosyl-ceramide: Galactocerebroside
- galactosyl-ceramide: AKA Gal-ß(1-1)-Cer
- Glucosylceramide: AKA Glc-ß(1-1)-Cer
- Sulfatide: AKA O 3 S-3-Gal-Cer
- lactosylceramide: AKA Gal-ß(1-4)-Glc-Cer
- GM2: ganglioside GM2
- GM2: AKA GalNAc-ß(1-4)-Gal[NeuAc]-Glc-Cer
- GM1: aka ganglioside GM1a, GM1a
- GM1: AKA Gal-ß(1-3)-GalNAc-Gal[NeuAc]-Glc-Cer
- GA1: ganglioside GA1
- GA1: AKA Gal-ß(1-3)-GalNAc-Gal-Glc-Cer
- Sap-B (PSAP): Sap-B is assumed to represent Saposin-B, which "stimulates the hydrolysis of galacto-cerebroside sulfate by arylsulfatase A (EC 3.1.6.8), GM1 gangliosides by beta-galactosidase (EC 3.2.1.23) and globotriaosylceramide by alpha-galactosidase A (EC 3.2.1.22). Saposin-B forms a solubilizing complex with the substrates of the sphingolipid hydrolases." Source: https://www.uniprot.org/uniprotkb/P07602/entry
- Sap-B (PSAP): Alternative names: Cerebroside sulfate activator (CSAct) DispersinSphingolipid activator protein 1 (SAP-1) Sulfatide/GM1 activator
- Sap-C (PSAP): Sap-C is assumed to represent Saposin-C, which " stimulates the hydrolysis of glucosylceramide by beta-glucosylceramidase (EC 3.2.1.45) and galactosylceramide by beta-galactosylceramidase (EC 3.2.1.46). Saposin-C apparently acts by combining with the enzyme and acidic lipid to form an activated complex, rather than by solubilizing the substrate." Source:[https://www.uniprot.org/uniprotkb/P07602/entry]
- Sap-C (PSAP): "Saposin C is one of four homologous proteins derived from sequential cleavage of the saposin precursor protein, prosaposin." [PMID:22652185]
- Sap-C (PSAP): Alternative names: A1 activatorCo-beta-glucosidaseGlucosylceramidase activatorSphingolipid activator protein 2 (SAP-2)
- Sap-C (PSAP): Amino acid sequence of saposin C: C'-SDVYCEVCEFLVKEVTKLIDNNKTEKEILDAFDKMCSKLPKSLSEECQEVVDTYGSSILSILLEEVSPELVCSMLHLCSG-N' [PMID:22652185]
- Sap-C (PSAP): Alternative names: A1 activatorCo-beta-glucosidase Glucosylceramidase activator Sphingolipid activator protein 2 (SAP-2)
- Glucosylceramide-beta-glucosidase (GALC): Based on disorder (Krabbe), this enzyme is assumed to be GALC)
- NPC1: AKA scavenger receptor class B, member 2/ lysosomal intergral membrane protein 2
- NPC2: AKA scavenger receptor class B, member 2/ lysosomal intergral membrane protein 2
- LIPA: AKA scavenger receptor class B, member 2/ lysosomal intergral membrane protein 2
Literature for components:
- GM2-activator (GM2A): PMID 8672428
- Sap-C (PSAP): PMID 22652185
References:
- Blau, Nenad et al. (2014 (ed.1)) Physician's Guide to the Diagnosis, Treatment, and Follow-Up of Inherited Metabolic Diseases Springer, DOI: 10.1007/978-3-642-40337-8. ISBN 9783642403361
- Hou Y et al. (1996) Direct determination of the substrate specificity of the alpha-active site in heterodimeric beta-hexosaminidase A. Biochemistry. PMID 8672428
- Amado M et al. (1998) A family of human beta3-galactosyltransferases. Characterization of four members of a UDP-galactose:beta-N-acetyl-glucosamine/beta-nacetyl-galactosamine beta-1,3-galactosyltransferase family. J Biol Chem. PMID 9582303
- Rafael J Tamargo et al. (2012) The role of saposin C in Gaucher disease Mol Genet Metab.. PMID 22652185
- Novak A et al. (1994) Classification of disorders of GM2 ganglioside hydrolysis using 3H-GM2 as substrate. Biochim Biophys Acta. PMID 8123671
- Knapp S et al. (1996) NAG-thiazoline, an N-acetylbeta-hexosaminidase inhibitor that implicates acetamido participation J. Am. Chem. Soc.; doi:10.1021/ja960826u. DOI 10.1021/ja960826u
- Thomas Kolter et al. (2002) Combinatorial ganglioside biosynthesis J Biol Chem .. PMID 12011101
- Heike Schulze et al. (2009) Principles of lysosomal membrane degradation: Cellular topology and biochemistry of lysosomal lipid degradation Biochim Biophys Acta .. PMID 19014978
- Hou Y et al. (1998) A Pro504 --> Ser substitution in the beta-subunit of beta-hexosaminidase A inhibits alpha-subunit hydrolysis of GM2 ganglioside, resulting in chronic Sandhoff disease. J Biol Chem. PMID 9694901
- Thomas Kolter et al. (2006) Sphingolipid metabolism diseases Biochim Biophys Acta .. PMID 16854371